Type: chemical
Organism: Homo sapiens

Targets:
1. [this chemical] down-regulates FGFR1 by chemical inhibition. Other
2. [this chemical] down-regulates FGFR3 by chemical inhibition. Other

Regulator: PD173074
Identifier: CHEBI:63448